Lipids GPIAnchorBiosynthesis in an unnamed organism
Subsystem of plata_orig_xml (BioModels MODEL2408040005), a genome-scale metabolic model of an unnamed organism. It holds 8 reactions and 3 genes.

1. Phosphatidylinositol N-acetylglucosaminyltransferase
   phosphatidylinositol + UDP N acetyl D glucosamine -> N-Acetyl-D-glucosaminylphosphatidylinositol + H + UDP  (cytoplasm)

2. N-Acetylglucosaminylphosphatidylinositol deacetylase, EC 3.5.1.89
   N-Acetyl-D-glucosaminylphosphatidylinositol + H2O -> Acetate + D-glucosaminylphosphatidylinositol  (cytoplasm)
   Genes: PFF1190c

3. Glucosaminylphosphatidyl inositol acetyltransferase
   D-glucosaminylphosphatidylinositol + Palmitoyl CoA n C160CoA -> Coenzyme_A + lucosaminyl-acylphosphatidylinositol  (cytoplasm)
   Genes: PFF0740c

4. GlcN-acylPI mannosyltransferase, endoplasmic reticulum
   0.1 Dolichyl phosphate D-mannose + lucosaminyl-acylphosphatidylinositol -> 0.1 Dolichol_phosphate + H + mgacpail  (cytoplasm)

5. Dolichyl-phosphate-mannose-glycolipid alpha-mannosyltransferase (doldpglcnacglcnacman(manman)manmanman), EC 2.4.1.130
   0.1 Dolichyl phosphate D-mannose + 0.1 m4mpdol_L -> 0.1 Dolichol_phosphate + H + 0.1 alpha-D-Mannosyl)5-beta-D-mannosyl-diacetylchitobiosyldiphosphodolichol  (cytoplasm)
   Genes: MAL13P1_210

6. Dolichyl-phosphate-mannose-glycolipid alpha-mannosyltransferase (doldpglcnacglcnacman(man(man)manman)manmanman), EC 2.4.1.130
   0.1 Dolichyl phosphate D-mannose + 0.1 alpha-D-Mannosyl)5-beta-D-mannosyl-diacetylchitobiosyldiphosphodolichol -> 0.1 Dolichol_phosphate + H + 0.1 alpha-D-Mannosyl)6-beta-D-mannosyl-diacetylchitobiosyldiphosphodolichol  (cytoplasm)
   Genes: MAL13P1_210

7. DOLPMT3, EC 2.4.1.130
   0.1 Dolichyl phosphate D-mannose + 0.1 alpha-D-Mannosyl)6-beta-D-mannosyl-diacetylchitobiosyldiphosphodolichol -> 0.1 Dolichol_phosphate + H + 0.1 alpha-D-Mannosyl)7-beta-D-mannosyl-diacetylchitobiosyldiphosphodolichol  (cytoplasm)
   Genes: MAL13P1_210

8. DOLPMT4, EC 2.4.1.130
   0.1 Dolichyl phosphate D-mannose + 0.1 alpha-D-Mannosyl)7-beta-D-mannosyl-diacetylchitobiosyldiphosphodolichol -> 0.1 Dolichol_phosphate + H + 0.1 m8mpdol_L  (cytoplasm)
   Genes: MAL13P1_210